Relations of Homo sapiens ERF in Comparative Toxicogenomics Database, through Pathway Commons
This database curates links between chemicals and genes. Its gene-to-gene pairs are inferred by rule, often only because both genes are linked to the same chemical, so the cited papers may not show a direct effect.

ERF has its expression controlled by NOG [PMID 27188386].
ERF is affected by 2-methylcholine [PMID 21179406]; 8-Br-cAMP [PMID 22079614]; FR900359 [PMID 37730182]; Lactic Acid [PMID 30851411]; Licochalcone B [PMID 33647349]; N(alpha)-methyl-L-tryptophan [PMID 31054353]; all-trans-retinoic acid [PMID 16054129, 33167477]; benzo[a]pyrene [PMID 27901495]; butanal [PMID 26079696]; cadmium atom [PMID 24376830]; caffeic acid [PMID 19442820]; caffeine [PMID 35688186]; cobalt dichloride [PMID 19376846]; coumarin [PMID 35688186]; dorsomorphin [PMID 27188386]; doxorubicin [PMID 29803840]; hydrogen peroxide [PMID 18951874]; ozone [PMID 35430440]; quercetin [PMID 35688186]; silicon dioxide [PMID 23806026]; sunitinib [PMID 31533062]; temozolomide [PMID 31758290]; thapsigargin [PMID 19442820]; theophylline [PMID 18951874]; valproic acid [PMID 25979313, 26272509, 27188386, 29154799].